Organism: Homo sapiens
Category: Metabolic

Description:
Sildenafil PIS1M1, Sildenafil PIS1M2, Sildenafil PIS2M1 are metabolites of Sildenafil predicted with biotransformer.

Proteins:
Solute carrier family 22 member 2 (SLC22A2, O15244); Cytochrome P450 2C9 (CYP2C9, P11712); Cytochrome P450 3A4 (CYP3A4, P08684); Cytochrome P450 1A2 (CYP1A2, P05177); Cytochrome P450 2D6 (CYP2D6, P10635)

Compounds and other labels in the diagram:
Liver; Sildenafil

References:
PMID 35536252

Pathway: Sildenafil Predicted Metabolism Pathway (PW175936)